CCR1
Class: G protein-coupled receptor
Family: Chemokine receptors
Genes: human CCR1; mouse Ccr1; rat Ccr1

Ligands:
- Endogenous: CCL13 [CCL13] (agonist, non-selective; human)
- Endogenous: CCL14 [CCL14] (agonist, full agonist; pKi 7.4; human; PMID 12381680)
- Endogenous: CCL15 [CCL15] (agonist, full agonist, selective; pIC50 7.9; human; PMID 9346309)
- Endogenous: CCL23 [CCL23] (agonist, full agonist, selective; pKi 8.9; human; PMID 12381680)
- Endogenous: CCL3 [CCL3] (agonist, full agonist; pKi 7.8-10.2; human; PMID 12381680, 11170631, 9624164, 8530354)
- Endogenous: CCL5 [CCL5] (agonist, full agonist; pKi 6.8-8.2; human; PMID 9624164, 8530354)
- Endogenous: CCL7 [CCL7] (agonist, full agonist; pKi 8.1; human; PMID 12381680, 11994538)
- Endogenous: CCL8 [CCL8] (agonist, non-selective; human)
- Endogenous: CCL4 [CCL4] (antagonist, selective; pKi 7.1-7.8; human; PMID 12381680, 8530354)
- BP-CCL3 (agonist, full agonist; pKi 8.8; human; PMID 11170631)
- Flu-CCL3 (agonist, full agonist; pKi 7.1; human; PMID 11170631)
- [125I]CCL2 (human) (agonist, full agonist; pKd 9.4; human; PMID 9336350)
- [125I]CCL3 (human) (agonist, full agonist; pKd 8.0-8.8; human; PMID 9336350, 9115216, 7545673)
- [125I]CCL5 (human) (agonist, full agonist; pKd 8.2; human; PMID 9336350)
- [125I]CCL7 (human) (agonist, full agonist; pKd 9.2; human; PMID 7545673)
- [125I]CCL8 (human) (agonist, full agonist; pKd 8.3; human; PMID 9115216)
- BMS-817399 (antagonist; pIC50 9.0; human; PMID 25101488)
- BX 471 (antagonist, selective; pKi 8.2-9.0; human; PMID 10748002)
- CCL18 [CCL18] (antagonist; pIC50 6.1-6.1; human; PMID 23951310)
- CCX354 (antagonist; human)
- CP-481,715 (antagonist, selective; pKd 8.0; human; PMID 12909630)
- MLN-3897 (antagonist, selective; pIC50 9.1; human)
- UCB35625 (antagonist, selective; pIC50 8.0; human; PMID 10854442)
- compound 2b-1 [PMID: 12614873] (antagonist, selective; pIC50 8.7; human; PMID 12614873)
- vMIP-II (antagonist; pIC50 8.1; human; PMID 9287217)